Pathway figure: Cellular and signaling pathway view of diurnal gene expression changes
Paper: Diurnal Patterns of Gene Expression in the Dorsal Vagal Complex and the Central Nucleus of the Amygdala – Non-rhythm-generating Brain Regions. Mary M. Staehle, et al. Front Neurosci. 2020;14:375. PMC7233260, F4
Possible Homo sapiens genes, matched automatically to the figure's text: PITX2, GRK3, GRK4, GRK6, GRK1, GRK7, GRK2, GRK5, SH2B3, CEACAM5

Caption: Cellular and signaling pathway view of diurnal gene expression changes. The center panel shows the genes measured in a layout matching that of in order to depict the gene expression according to the cellular and signaling pathways of interest. Average −ΔΔCT values for each gene are used to colorize the subpanels using the color scale shown. The three columns show the three diurnal time points (ZT3, ZT5, and ZT9). The top row shows data from the DVC while the bottom row shows data from the CeA. By definition, the average −ΔΔCT value of each gene at ZT5 is zero, and therefore the two brain regions share a common center panel.
